MNXR176085: dermatan-4-sulfotransferase 1

Reaction: adenosine 3',5'-bisphosphate + Dermatan-NAcGal-4-sulfates = 3'-phosphoadenylyl sulfate + Dermatan-NacGal
Not balanced or not checked.
Compounds:
- adenosine 3',5'-bisphosphate (MNXM1103458; chebi:58343), C10H11N5O10P2, charge -4, SMILES NC1=NC=NC2=C1N=CN2[C@@H]1O[C@H](COP(=O)([O-])[O-])[C@@H](OP(=O)([O-])[O-])[C@H]1O
- Dermatan-NAcGal-4-sulfates (MNXM736606; seedM:cpd26947), C54H78N3O50S2*3, charge -4, SMILES [*][NH2+][C@@H](CO[C@@H]1OC[C@@H](O[C@@H]2O[C@H](CO)[C@H](O)[C@H](O[C@@H]3O[C@H](CO)[C@H](O)[C@H](O[C@@H]4O[C@@H](C(=O)[O-])[C@@H](O[C@@H]5O[C@H](CO)[C@H](OS(=O)(=O)[O-])[C@H](O[C@@H]6O[C@@H](C(=O)[O-])[C@@H](O[C@@H]7O[C@H](CO)[C@H](OS(=O)(=O)[O-])[C@H](OC8O[C@@H](C(=O)[O-])[C@@H](O[*])[C@H](O)[C@H]8O)[C@H]7NC(C)=O)[C@H](O)[C@H]6O)[C@H]5NC(C)=O)[C@H](O)[C@H]4O)[C@H]3O)[C@H]2O)[C@H](O)[C@H]1O)C([*])=O
- 3'-phosphoadenylyl sulfate (MNXM1104555; chebi:58339), C10H11N5O13P2S, charge -4, SMILES NC1=NC=NC2=C1N=CN2[C@@H]1O[C@H](COP(=O)([O-])OS(=O)(=O)[O-])[C@@H](OP(=O)([O-])[O-])[C@H]1O
- Dermatan-NacGal (MNXM738280; seedM:cpd26949), C8H13NO6*2, charge 0, SMILES [*]O[C@@H]1O[C@H](CO)[C@H](O)[C@H](O[*])[C@H]1NC(C)=O
EC numbers: 2.8.2.35 (dermatan 4-sulfotransferase)

The same reaction in each source database:
- ModelSEED rxn21939 (dermatan-4-sulfotransferase 1; 3'-phospho-5'-adenylyl sulfate:[dermatan]-N-acetyl-D-galactosamine 4-sulfotransferase; CHST14; CHST14 protein; D4ST-1; RXN-11555.c; dermatan 4-sulfotransferase; dermatan N-acetylgalactosamine 4-O-sulfotransferase; dermatan-4-sulfotransferase-1; dermatan-specific N-acetylgalactosamine 4-O-sulfotransferase): 3-phosphoadenylylsulfate + Dermatan-NacGal = Adenosine 3-5-bisphosphate + H+ + Dermatan-NAcGal-4-sulfates
